Acyl chain remodeling of CL

Organism: Homo sapiens
Source: Reactome R-HSA-1482798; GO: cardiolipin acyl-chain remodeling (GO:0035965)

Part of: Glycerophospholipid biosynthesis

Acyl chain remodeling of cardiolipin (CL) occurs in the inner mitochondria membranes (IM) via hydrolysis by phopholipases and subsequent reacylation by acyltransferases. At the endoplasmic reticulum (ER) membrane the situation is more complicated with monolysocardiolipin (MLCL) involved in hydrolysis and subsequent reacylation back to CL (Zachman et al. 2010, Malhotra et al. 2009, Xu et al. 2003, Taylor & Hatch 2009, Cao et al. 2004, Zhao et al. 2009, Buckland et al. 1998).
References, PMID: 19416660, 9487141, 19741254, 14551214, 19737925, 15152008, 19075029

Steps in order, forming a cycle whose starting point here is arbitrary:

Reaction 1: MLCL and PE are converted to CL and 1-acyl LPE by TAZ (IM) (Reversible)
At the inner mitochondrial membrane (IM), tafazzin (TAZ) converts monolysocardiolipin (MLCL) and phosphatidylethanolamine (PE) to cardiolipin (CL) and 1-acyl lysophosphatidylethanolamine (LPE) (Xu et al. 2003, Xu et al. 2006, Malhotra et al. 2009). Although this reaction is reversible, the net effect of the phospholipase A and acyltransferase reactions drives it towards the formation of LPE and CL.
Inputs: PE + MLCL
Outputs: CL + 1-acyl LPE
Compartment: mitochondrial inner membrane
Catalysed by: Tafazzin, obsolete O-acyltransferase activity (EC 2.3.1)
Where:
  PE = phosphatidylethanolamine zwitterion
  MLCL = 2-monolysocardiolipin
  CL = cardiolipin
  1-acyl LPE = 1-acyl-sn-glycero-3-phosphoethanolamine
References, PMID: 19416660, 14551214, 17082194
Follows, from another pathway: PS is decarboxylated to PE by PISD (in Synthesis of PE)
Next: step 11, step 5, step 2

Reaction 2: CL is hydrolyzed to MLCL by PLA2G6 (IM)
At the inner mitochondrial membrane (IM), calcium-independent phospholipase A2 gamma (PLA2G6) hydrolyzes, removing one of the acyl chains, cardiolipin (CL) to form monolysocardiolipin (MLCL). This reaction is inferred from rats. PLA2G6 has also been characterized in humans (Larsson et al. 1998, Ma et al. 1999, Larsson Forsell et al. 1999).
Inputs: CL [mitochondrial inner membrane] + H2O [mitochondrial matrix]
Outputs: LCFA(-) [mitochondrial inner membrane] + MLCL [mitochondrial inner membrane]
Catalysed by: PLA2G6 [mitochondrial inner membrane], A2-type glycerophospholipase activity (EC 3.1.1.4)
Where:
  LCFA(-) = long-chain fatty acid anion
References, PMID: 9417066, 10336645, 10092647
Follows, from another pathway: PG and CDP-DAG are converted to CL by CRLS1 (in Synthesis of CL)
Next: step 6, step 3, step 4, step 12, step 1

Reaction 3: MLCL is acylated to CL by HADH (IM)
At the inner mitochondrial membrane (IM), the trifunctional enzyme HADH (3-hydroxyacyl-CoA dehydrogenase), an octamer of four alpha (HADHA) and four beta (HADHB) subunits, acylates monolysocardiolipin (MLCL) to cardiolipin (CL) (Taylor & Hatch 2009).
Inputs: acyl-CoA [mitochondrial matrix] + MLCL [mitochondrial inner membrane]
Outputs: CL [mitochondrial inner membrane] + CoA [mitochondrial matrix]
Catalysed by: HADH octamer [mitochondrial inner membrane], obsolete O-acyltransferase activity (EC 2.3.1)
Where:
  CoA = coenzyme A(4-)
  HADH octamer = complex of 4 HADHA, 4 HADHB
References, PMID: 19737925
Next: step 11, step 5, step 2

Reaction 4: MLCL and PC are converted to CL and 1-acyl LPC by TAZ (IM) (Reversible)
At the inner mitochondrial membrane (IM), tafazzin (TAZ) converts monolysocardiolipin (MLCL) and phosphatidylcholine (PC) to cardiolipin (CL) and 1-acyl lysophosphatidylcholine (LPC) (Xu et al. 2003, Xu et al. 2006, Malhotra et al. 2009). Although this reaction is reversible, the net effect of the phospholipase A and acyltransferase reactions drives it towards the formation of LPC and CL.
Inputs: MLCL + PC
Outputs: CL + 1-acyl LPC
Compartment: mitochondrial inner membrane
Catalysed by: Tafazzin, obsolete O-acyltransferase activity (EC 2.3.1)
Where:
  PC = 1,2-diacyl-sn-glycero-3-phosphocholine
  1-acyl LPC = 1-O-acyl-sn-glycero-3-phosphocholine(1+)
References, PMID: 19416660, 14551214, 17082194
Next: step 11, step 5, step 2

Reaction 5: CL and 1-acyl LPC are converted to MLCL and PC by TAZ (IM) (Reversible)
At the inner mitochondrial membrane (IM), tafazzin (TAZ) converts cardiolipin (CL) and 1-acyl lysophosphatidylcholine (LPC) to monolysocardiolipin (MLCL) and phosphatidylcholine (PC) (Xu et al. 2003, Xu et al. 2006, Malhotra et al. 2009).
Inputs: CL + 1-acyl LPC
Outputs: MLCL + PC
Compartment: mitochondrial inner membrane
Catalysed by: Tafazzin, 1-acylglycerophosphocholine O-acyltransferase activity (EC 2.3.1.23)
References, PMID: 19416660, 14551214, 17082194
Follows, from another pathway: PG and CDP-DAG are converted to CL by CRLS1 (in Synthesis of CL)
Next: step 6, step 3, step 12

Reaction 6: MLCL is hydrolyzed to DLCL by PLA2G4A (IM)
At the inner mitochondrial membrane (IM), the phospholipase A2 group IV alpha (PLA2G4A) protein hydrolyzes monolysocardiolipin (MLCL) and produces dilysocardiolipin (DLCL) (Buckland et al. 1998, Sharp et al. 1994).
Inputs: MLCL [mitochondrial inner membrane] + H2O [mitochondrial matrix]
Outputs: LCFA(-) [mitochondrial inner membrane] + DLCL [mitochondrial inner membrane]
Catalysed by: PLA2G4A:Ca2+ [mitochondrial inner membrane], A2-type glycerophospholipase activity (EC 3.1.1.4)
Where:
  DLCL = 2,2'-dilysocardiolipin(2-)
  PLA2G4A:Ca2+ = complex of PLA2G4A, 2 Ca2+
References, PMID: 9487141, 8083230
Next: step 7

Reaction 7: DLCL transports from the IM to the ER
Dilysocardiolipin (DLCL) transports via membrane contact sites between the endoplasmic reticulum (ER) and the inner mitochondria membranes (IM) (Zhao et al. 2009, Buckland et al. 1998).
Inputs: DLCL [mitochondrial inner membrane]
Outputs: DLCL [endoplasmic reticulum membrane]
References, PMID: 9487141, 19075029
Next: step 8

Reaction 8: DLCL is acylated to MLCL by LCLAT1 (ER)
At the endoplasmic reticulum (ER) membrane, lysocardiolipin acyltransferase 1 (LCLAT1) aka ALCAT1 acylates dilysocardiolipin (DLCL) to produce monolysocardiolipin (MLCL) (Zhao et al. 2009).
Inputs: DLCL [endoplasmic reticulum membrane] + acyl-CoA [cytosol]
Outputs: CoA-SH [cytosol] + MLCL [endoplasmic reticulum membrane]
Catalysed by: LCLAT1 [endoplasmic reticulum membrane], obsolete O-acyltransferase activity (EC 2.3.1)
Where:
  CoA-SH = coenzyme A(4-)
References, PMID: 19075029
Next: step 9

Reaction 9: MLCL is acylated to CL by LCLAT1 (ER)
At the endoplasmic reticulum (ER) membrane, lysocardiolipin acyltransferase 1 (LCLAT1) aka ALCAT1 acylates monolysocardiolipin (MLCL) to cardiolipin (CL) (Cao et al. 2004, Zhao et al. 2009).
Inputs: MLCL [endoplasmic reticulum membrane] + acyl-CoA [cytosol]
Outputs: CL [endoplasmic reticulum membrane] + CoA-SH [cytosol]
Catalysed by: LCLAT1 [endoplasmic reticulum membrane], obsolete O-acyltransferase activity (EC 2.3.1)
References, PMID: 19075029, 15152008
Next: step 10

Reaction 10: CL transports from the ER to the IM
Cardiolipin (CL) transports via membrane contact sites between the endoplasmic reticulum (ER) and the inner mitochondria membranes (IM) (Osman et al. 2011, Vance 1990, Gaigg et al. 1995, Zhao et al. 2009, Simbeni et al. 1991, Ardail et al. 1993, Shiao et al., 1995).
Inputs: CL [endoplasmic reticulum membrane]
Outputs: CL [mitochondrial inner membrane]
References, PMID: 7744750, 7696296, 2332429, 21220505, 8245031, 2037561, 19075029
Next: step 11, step 5, step 2

Reaction 11: CL and 1-acyl LPE are converted to MLCL and PE by TAZ (IM) (Reversible)
At the inner mitochondrial membrane (IM), tafazzin (TAZ) converts cardiolipin (CL) and 1-acyl lysophosphatidylethanolamine (LPE) to monolysocardiolipin (MLCL) and phosphatidylethanolamine (PE) (Xu et al. 2003, Xu et al. 2006, Malhotra et al. 2009).
Inputs: CL + 1-acyl LPE
Outputs: PE + MLCL
Compartment: mitochondrial inner membrane
Catalysed by: Tafazzin, 1-acylglycerol-3-phosphate O-acyltransferase activity (EC 2.3.1.51)
References, PMID: 19416660, 14551214, 17082194
Follows, from another pathway: PG and CDP-DAG are converted to CL by CRLS1 (in Synthesis of CL)
Next: step 6, step 3, step 12
Leads on, in another pathway, to: PE transports from the mitochondrial membrane to the ER (in Synthesis of PE)

Reaction 12: MLCL transports from the IM to the ER
Monolysocardiolipin (MLCL) transports via membrane contact sites between the endoplasmic reticulum (ER) and the inner mitochondria membranes (IM) (Cao et al. 2004, Zhao et al. 2009, Taylor & Hatch 2009).
Inputs: MLCL [mitochondrial inner membrane]
Outputs: MLCL [endoplasmic reticulum membrane]
References, PMID: 19737925, 19075029, 15152008
Next: step 9

Members (6): HADHA, HADHB, LCLAT1, PLA2G4A, PLA2G6, TAFAZZIN